MNXR159891: O antigen group O:2 flippase

Reaction: Periplasmic O antigen group O:2 repeat unit on undecaprenyl diphosphate carrier [side 1] = Periplasmic O antigen group O:2 repeat unit on undecaprenyl diphosphate carrier [side 2]
Mass and charge balanced. Transport between compartments.
Compounds:
- Periplasmic O antigen group O:2 repeat unit on undecaprenyl diphosphate carrier (MNXM1094352; biggM:udcdpgal_a1_3_rmn_a1_4_man_a1_3_par)

The same reaction in each source database:
- BiGG OA2F (O antigen group O:2 flippase): Periplasmic O antigen group O:2 repeat unit on undecaprenyl diphosphate carrier [periplasm] = Periplasmic O antigen group O:2 repeat unit on undecaprenyl diphosphate carrier [cytosol]
